activity-dependent neuroprotector homeobox protein 2
KEGG ortholog K24878
Symbol: ADNP2

## Functional classification
  KEGG Orthology (KO) > Brite Hierarchies > Protein families: genetic information processing > Transcription factors
  Transcription factors > Eukaryotic type > Helix-turn-helix > Homeo domain ZF

## Genes in model organisms
  Homo sapiens (human): ADNP2
  Mus musculus (house mouse): Adnp2
  Rattus norvegicus (rat): Adnp2
  Danio rerio (zebrafish): adnp2b

## References
  Dresner E et al. Activity-dependent neuroprotective protein (ADNP) expression level is correlated with the expression of the sister protein ADNP2: deregulation in schizophrenia. Eur Neuropsychopharmacol 21:355-61 (2011) doi:10.1016/j.euroneuro.2010.06.004
